Reaction: decanoyl-CoA (MNXM1092836) + O2 (MNXM735438) = (2E)-decenoyl-CoA (MNXM1104631) + H2O2 (MNXM732620)
Mass and charge balanced.
Compounds:
- decanoyl-CoA (MNXM1092836; chebi:61430), C31H50N7O17P3S, charge -4, SMILES CCCCCCCCCC(=O)SCCNC(=O)CCNC(=O)[C@H](O)C(C)(C)COP(=O)([O-])OP(=O)([O-])OC[C@H]1O[C@@H](N2C=NC3=C2N=CN=C3N)[C@H](O)[C@@H]1OP(=O)([O-])[O-]
- O2 (MNXM735438; chebi:15379), O2, charge 0, SMILES O=O
- (2E)-decenoyl-CoA (MNXM1104631; chebi:61406), C31H48N7O17P3S, charge -4, SMILES CCCCCCC/C=C/C(=O)SCCNC(=O)CCNC(=O)[C@H](O)C(C)(C)COP(=O)([O-])OP(=O)([O-])OC[C@H]1O[C@@H](N2C=NC3=C2N=CN=C3N)[C@H](O)[C@@H]1OP(=O)([O-])[O-]
- H2O2 (MNXM732620; chebi:16240), H2O2, charge 0, SMILES [H]OO[H]

The same reaction in each source database:
- BiGG: Trans-Dec-2-enoyl-CoA + Hydrogen peroxide = Decanoyl-CoA (n-C10:0CoA) + O2 O2
- Rhea: decanoyl-CoA + O2 = (2E)-decenoyl-CoA + H2O2
- SABIO-RK: O2 + Decanoyl-CoA = H2O2 + trans-Dec-2-enoyl-CoA
- ModelSEED: O2 + Decanoyl-CoA = H2O2 + (2E)-Decenoyl-CoA
- VMH: Decanoyl-CoA (n-C10:0CoA) + O2 => Hydrogen peroxide + trans-Dec-2-enoyl-CoA

Names: Acyl CoA oxidase decanoyl CoA peroxisomal; acyl-CoA oxidase; ACYL-COA-OXIDASE-RXN.x.metaexp.CPD-10267_T2-DECENOYL-COA; acyl coenzyme A oxidase; acyl-CoA oxidase (decanoyl-CoA); acyl-CoA:oxygen 2-oxidoreductase; fatty acyl-CoA oxidase; fatty acyl-coenzyme A oxidase; ACYL-COA-OXIDASE-RXN.c.metaexp.CPD-10267_T2-DECENOYL-COA
EC numbers: 1.3.3.6 (acyl-CoA oxidase)
Source identifiers: BiGG ACOAO4p, Rhea 40179, SABIO-RK 6505, ModelSEED rxn09479, ModelSEED rxn35685, VMH r1445
MetaNetX MNXR151473
